BioModels BIOMD0000000742: Garcia2018basic - cancer and immune cell count basic model

Organism: Homo sapiens
Publication: doi:10.1101/498741
Annotated as: GO:0002418

The paper describes a basic model of immune-tumor cell interactions. Created by COPASI 4.25 (Build 207) This model is described in the article: Cancer-Induced Immunosuppression can enable Effectiveness of Immunotherapy through Bistability Generation: a mathematical and computational Examination Victor Garcia, Sebastian Bonhoeffer and Feng Fu bioRxiv, 2018
Abstract: Cancer immunotherapies rely on how interactions between cancer and immune system cells are constituted. The more essential to the emergence of the dynamical behavior of cancer growth these are, the more effectively they may be used as mechanisms for interventions. Mathematical modeling can help unearth such connections, and help explain how they shape the dynamics of cancer growth. Here, we explored whether there exist simple, consistent properties of cancer-immune system interaction (CISI) models that might be harnessed to devise effective immunotherapy approaches. We did this for a family of three related models of increasing complexity. To this end, we developed a base model of CISI, which captures some essential features of the more complex models built on it. We find that the base model and its derivates can reproduce biologically plausible behavior. This behavior is consistent with situations in which the suppressive effects exerted by cancer cells on immune cells dominate their proliferative effects. Under these circumstances, the model family may display a pattern of bistability, where two distinct, stable states (a cancer-free, and a full-grown cancer state) are possible, consistent with the notion of an immunological barrier. Increasing the effectiveness of immune-caused cancer cell killing may remove the basis for bistability, and abruptly tip the dynamics of the system into cancer-free state. In combination with the administration of immune effector cells, modifications in cancer cell killing may also be harnessed for immunotherapy without resolving the bistability. We use these ideas to test immunotherapeutic interventions in silico in a stochastic version of the base model. This bistability-reliant approach to cancer interventions might offer advantages over those that comprise gradual declines in cancer cell numbers.

Compartments: Tumor microenvironment (size 1) NCIT:C94498

Species
- T: initial 100; CL:0001063
- E: initial 1000; NCIT:C28241; CL:0000738

Reactions
1. tumor growth: (nothing) => T
   rate = Tumor * t_g_1(T, a)
   GO:0008283
2. tumor death: T => (nothing)
   rate = Tumor * t_d_1(T, a, b)
   GO:0008219
3. tumor killing: T => (nothing)
   modifier: E (raises the rate)
   rate = Tumor * t_k_1(E, T, k)
   GO:0002418, GO:0001909
4. immune cell death: E => (nothing)
   rate = Tumor * d * E
   GO:0008219
5. immune cell growth: (nothing) => E
   rate = Tumor * Constant_flux__irreversible(s)
   GO:0046651
6. immune stimulation: (nothing) => E
   modifier: T
   rate = Tumor * i_s_1(E, T, m)
   GO:0046651

Functions
- t_k_1(E, T, k) = k * T * E
- t_g_1(T, a) = a * T
- i_s_1(E, T, m) = m * E * T
- t_d_1(T, a, b) = a * b * T * T
- Constant_flux__irreversible(v) = v

Parameters
a = 0.514 1/ks; b = 1.02e-09 1; k = 0.0001 1/ks; s = 10 1/ks; m = -1e-06 1/ks; d = 0.02 1/ks